# Scn9a (sodium voltage-gated channel alpha subunit 9)

Organism: Rattus norvegicus
Source: PhosphoSitePlus regulatory sites

Modified sites with a known effect (1):
- S110 phosphorylation: TPALYMLsPFSPLRR | function: intracellular localization | PMID 38261513

Protein type: Channel, sodium; Membrane protein, integral; Membrane protein, multi-pass
UniProt: O08562
